MNXR157093: Exchange of SerArgTrp

Reaction: Seryl-Arginyl-Tryptophan [side 1] = Seryl-Arginyl-Tryptophan [side 2]
Mass and charge balanced. Transport between compartments.
Compounds:
- Seryl-Arginyl-Tryptophan (MNXM744878; biggM:serargtrp), C20H30N7O5, charge 1, SMILES NC(=[NH2+])NCCC[C@H](NC(=O)[C@H](N)CO)C(=O)N[C@H](CC1=CNC2=C1C=CC=C2)C(=O)O

The same reaction in each source database:
- BiGG EX_serargtrp_e (Exchange of SerArgTrp): Seryl-Arginyl-Tryptophan [model boundary] = Seryl-Arginyl-Tryptophan [extracellular]
